MNXR182436: Aldose reductase

Reaction: NADH (MNXM10) + H(+) (MNXM1) + beta-D-ribofuranose (MNXM3548) = xylitol (MNXM737068) + NAD(+) (MNXM8)
Mass and charge balanced.
EC numbers: 1.1.1.21 (aldose reductase)

The same reaction in each source database:
- ModelSEED rxn37665 (Aldose reductase; ALDEHYDE-REDUCTASE-RXN.c.araexp.CPD0-1108_NAD_NADH_XYLITOL; Polyol dehydrogenase (NADP+)): NAD + Xylitol = NADH + H+ + beta-D-Ribofuranose
- ModelSEED rxn37670 (Aldose reductase; ALDEHYDE-REDUCTASE-RXN.d.araexp.CPD0-1108_NAD_NADH_XYLITOL; Polyol dehydrogenase (NADP+)): NAD + Xylitol = NADH + H+ + beta-D-Ribofuranose
